Pathway figure: Dupuytren’s Fibroblast Contractility by Sphingosine-1-Phosphate is Mediated through Non Muscle Myosin II
Paper: Dupuytren’s Fibroblast Contractility by Sphingosine-1-Phosphate is Mediated through Non Muscle Myosin II. Issei Komatsu, et al. J Hand Surg Am. ;35(10):1580-1588. PMC2953964, F1
Candidate Homo sapiens genes, from OCR of the figure and alias matching: TNFSF14, MBTPS1, ACTG2, ACTC1, ACTA1, RHOD, ACTB, ACTG1, ACTA2

Caption: S1P is proposed to promote cell contractility through S1P2 activation of calcium-independent and calcium-dependent signaling pathways. In the calcium-dependent signaling pathway, MLCK is activated to phosphorylate MRLC. In the calcium-independent signaling pathway, ROCK is activated to phosphorylate MRLC and inactivate myosin light chain phosphatase. Activated MRLC bind to the neck domain of NMMII and activate actomyosin contractility. Actomyosin contractility is believed to cause Dupuytren’s disease. S1P stimulates fibroblast contractility through S1P2 receptor mediated calcium-dependent and -independent pathways.
